nicotine degradation III (VPP pathway)

Organisms with evidence: Paenarthrobacter nicotinovorans, Shinella sp. HZN7, Pseudomonas putida S16, Brucella rhizosphaerae SJY1, Pseudomonas putida KT2440, Alcaligenes faecalis
Source: MetaCyc
The source copy stores no step order; order and directions below are inferred from shared metabolites.

Identifier: PWY-7128
Pathway class: Nicotine Degradation
Expected taxonomic range: Bacteria

Steps:
1. (S)-nicotine + H2O + an oxidized pseudoazurin => (S)-6-hydroxynicotine + a reduced pseudoazurin + 2 H+ (EC 1.5.99.4; NICOTINE-DEHYDROGENASE-RXN)
   enzyme: nicotine dehydrogenase, encoded by ndhA (A0A0X8IUP7) + ndhB (A0A0X8IUP5); cofactors: molybdopterin, a [2Fe-2S] iron-sulfur cluster
   enzyme: nicotine 6-hydroxylase [Arthrobacter nicotinovorans], encoded by ndhC (Q59129), ndhB (Q59128), ndhA (Q59127)
2. (S)-6-hydroxynicotine + oxygen => 6-hydroxy-N-methylmyosmine + hydrogen peroxide (RXN-16526)
   enzyme: (S)-6-hydroxynicotine oxidase [Arthrobacter nicotinovorans], encoded by 6-HLNO (Q93NH4); cofactors: FAD; inhibited by (R)-6-hydroxynicotine (competitive), urea, Hg2+, p-chloromercuriphenylsulfonate, 2'-hydroxynicotine (competitive)
   enzyme: (S)-6-hydroxynicotine oxidase [Shinella sp. HZN7], encoded by nctB (shn_30305); cofactors: FAD
3. 6-hydroxy-N-methylmyosmine + H2O => 6-hydroxypseudooxynicotine (RXN-16527; spontaneous)
4. 6-hydroxypseudooxynicotine + H2O + an oxidized electron-transfer flavoprotein + H+ => 4-(6-hydroxy-pyridin-3-yl)-4-oxobutanal + methylamine + a reduced electron-transfer flavoprotein (EC 1.5.8.M1; RXN-16529)
   enzyme: 6-hydroxypseudooxynicotine oxidase, encoded by Pno (A0A075X9E9); cofactors: FMN, a [4Fe-4S] iron-sulfur cluster
   enzyme: 6-hydroxypseudooxynicotine oxidase [Shinella sp. HZN7], encoded by orf2 (A0A023I190)
5. 4-(6-hydroxy-pyridin-3-yl)-4-oxobutanal + NADP+ + H2O => 6-hydroxy-3-succinoyl-pyridine + NADPH + 2 H+ (EC 1.2.1.-; RXN-16530)
   no enzyme is linked to this step in the database
6. 6-hydroxy-3-succinoyl-pyridine + 2 NADH + oxygen + 2 H+ => 2,5-dihydroxypyridine + succinate semialdehyde + 2 NAD+ + H2O (EC 1.14.13.163; RXN-13081)
   enzyme: 6-hydroxy-3-succinoyl-pyridine hydroxylase [Pseudomonas putida], encoded by hspB (PPS_4061); cofactors: FAD; inhibited by Zn2+, Cu2+
   enzyme: 6-hydroxy-3-succinoylpyridine hydroxylase [Pseudomonas putida], encoded by hspA (PPS_0380)
   enzyme: 6-hydroxy-3-succinoyl-pyridine hydroxylase [Brucella rhizosphaerae SJY1], encoded by vppD (A0A075XAG5); cofactors: FAD; inhibited by Cu2+, Zn2+, Cd2+
7. 2,5-dihydroxypyridine + oxygen => H+ + N-formylmaleamate (EC 1.13.11.9; 1.13.11.9-RXN)
   enzyme: 2,5-dihydroxypyridine dioxygenase [Pseudomonas putida], encoded by nicX (PP_3945); cofactors: Fe2+
   enzyme: 2,5-dihydroxypyridine dioxygenase, gene not recorded (protein 2,5-dihydroxypyridine oxygenase subunit); activated by Fe2+; inhibited by N-ethylmaleimide, p-chloromercuribenzoate, cyanate, 2,2'-dipyridyl, hydrogen peroxide, o-phenanthroline, EDTA
   enzyme: 2,5-dihydroxypyridine 5,6-dioxygenase [Alcaligenes faecalis], encoded by picD (A0A1X9WE54); cofactors: Fe2+
   enzyme: 2,5-dihydroxypyridine dioxygenase [Pseudomonas putida], encoded by nicX (F8G0M1); activated by Fe2+
   enzyme: 2,5-dihydroxypyridine dioxygenase [Brucella rhizosphaerae SJY1], encoded by vppE (A0A075XFI4); cofactors: Fe2+
8. N-formylmaleamate + H2O => H+ + maleamate + formate (EC 3.5.1.106; RXN-11318)
   enzyme: N-formylmaleamate deformylase [Pseudomonas putida], encoded by nicD (PP_3943), nicD (F8G0M2)
   enzyme: N-formylmaleamate deformylase [Brucella rhizosphaerae SJY1], encoded by vppF (A0A075XAI2)
   enzyme: N-formylmaleamate deformylase [Alcaligenes faecalis], encoded by picE (A0A1X9WE55)
9. maleamate + H2O => maleate + ammonium (EC 3.5.1.107; RXN-646)
   enzyme: maleamate amidohydrolase [Brucella rhizosphaerae SJY1], encoded by vppG (A0A075X9G2)
   enzyme: maleamate amidohydrolase [Pseudomonas putida], encoded by nicF (F8G0M0), nicF (PP_3941)
   enzyme: maleamate amidohydrolase [Alcaligenes faecalis], encoded by picF (A0A1X9WE57)
10. maleate <=> fumarate (EC 5.2.1.1; MALEATE-ISOMERASE-RXN)
   enzyme: maleate isomerase [Brucella rhizosphaerae SJY1], encoded by vppH (A0A075X8S7)
   enzyme: maleate isomerase [Pseudomonas putida], encoded by maiA (F8G0M3)
   enzyme: maleate cis-trans isomerase [Pseudomonas putida], encoded by nicE (PP_3942)
   enzyme: maleate isomerase [Alcaligenes faecalis], encoded by picG (O24766)
   enzyme: maleate cis-trans isomerase, encoded by maiA (C3K9X5); inhibited by deoxycholate, bromoacetate

Genes (23): ndhA, ndhB, ndhC, 6-HLNO, nctB, Pno, orf2, hspB, hspA, vppD, nicX, picD, vppE, nicD, vppF, picE, vppG, nicF, picF, vppH, maiA, nicE, picG
